resolvin D1
Mus musculus, Comparative Toxicogenomics Database, MeSH C518399

Interactions in context:
- resolvin D1 inhibits the reaction [Lipopolysaccharides results in increased secretion of CCL2 protein] (PMID 21724996)
- t-butyloxycarbonyl-methionyl-leucyl-phenylalanine inhibits the reaction [resolvin D1 inhibits the reaction [Lipopolysaccharides results in increased secretion of CCL2 protein]] (PMID 21724996)
- resolvin D1 inhibits the reaction [Dextran Sulfate results in increased expression of CXCL1 protein] (PMID 21724996)
- resolvin D1 inhibits the reaction [Dextran Sulfate results in increased expression of CXCL2 protein] (PMID 21724996)
- resolvin D1 analog inhibits the reaction [Paraquat results in decreased expression of GPX1 mRNA] (PMID 30562684)
- resolvin D1 analog inhibits the reaction [Paraquat results in decreased expression of HMOX1 mRNA] (PMID 30562684)
- resolvin D1 inhibits the reaction [Paraquat results in decreased expression of HMOX1 mRNA] (PMID 30571954)
- resolvin D1 inhibits the reaction [Dextran Sulfate results in increased expression of ICAM1 mRNA] (PMID 21724996)
- resolvin D1 inhibits the reaction [Lipopolysaccharides results in increased secretion of IFNG protein] (PMID 21724996)
- t-butyloxycarbonyl-methionyl-leucyl-phenylalanine inhibits the reaction [resolvin D1 inhibits the reaction [Lipopolysaccharides results in increased secretion of IFNG protein]] (PMID 21724996)
- resolvin D1 analog inhibits the reaction [Paraquat results in increased expression of IL1B protein] (PMID 30562684, 30571954)
- resolvin D1 inhibits the reaction [Dextran Sulfate results in increased expression of IL1B protein] (PMID 21724996)
- resolvin D1 inhibits the reaction [Lipopolysaccharides results in increased secretion of IL6 protein] (PMID 21724996)
- t-butyloxycarbonyl-methionyl-leucyl-phenylalanine inhibits the reaction [resolvin D1 inhibits the reaction [Lipopolysaccharides results in increased secretion of IL6 protein]] (PMID 21724996)
- resolvin D1 inhibits the reaction [Dextran Sulfate results in increased expression of ITGAL mRNA] (PMID 21724996)
- resolvin D1 analog inhibits the reaction [Paraquat results in increased activity of MPO protein] (PMID 30562684, 30571954)
- resolvin D1 inhibits the reaction [Dextran Sulfate results in increased activity of MPO protein] (PMID 21724996)
- resolvin D1 inhibits the reaction [Trinitrobenzenesulfonic Acid results in increased activity of MPO protein] (PMID 21724996)
- resolvin D1 analog inhibits the reaction [Paraquat affects the localization of NFE2L2 protein] (PMID 30571954)
- resolvin D1 inhibits the reaction [Paraquat affects the localization of NFE2L2 protein] (PMID 30562684)
- resolvin D1 inhibits the reaction [Paraquat results in decreased expression of NFE2L2 mRNA] (PMID 30571954)
- resolvin D1 inhibits the reaction [Dextran Sulfate results in increased expression of NFKBIA mRNA] (PMID 21724996)
- resolvin D1 analog inhibits the reaction [Paraquat results in decreased expression of NQO1 mRNA] (PMID 30562684)
- resolvin D1 inhibits the reaction [Lipopolysaccharides results in increased expression of PTGS2 mRNA] (PMID 21724996)
- resolvin D1 analog inhibits the reaction [Paraquat results in increased phosphorylation of RELA protein] (PMID 30562684, 30571954)
- resolvin D1 inhibits the reaction [Dextran Sulfate results in increased activity of RELA protein] (PMID 21724996)
- resolvin D1 analog inhibits the reaction [Paraquat results in increased expression of SELP protein] (PMID 30562684, 30571954)
- resolvin D1 analog inhibits the reaction [Paraquat results in decreased expression of SOD1 mRNA] (PMID 30562684)
- resolvin D1 analog inhibits the reaction [Paraquat results in increased expression of TNF protein] (PMID 30562684, 30571954)
- resolvin D1 inhibits the reaction [Dextran Sulfate results in increased expression of TNF protein] (PMID 21724996)
- resolvin D1 inhibits the reaction [Lipopolysaccharides results in increased secretion of TNF protein] (PMID 21724996)
- t-butyloxycarbonyl-methionyl-leucyl-phenylalanine inhibits the reaction [resolvin D1 inhibits the reaction [Lipopolysaccharides results in increased secretion of TNF protein]] (PMID 21724996)
- resolvin D1 inhibits the reaction [Dextran Sulfate results in increased expression of VCAM1 mRNA] (PMID 21724996)

Effects on cell and tissue processes:
- resolvin D1 analog inhibits the reaction [[Paraquat affects creatinine metabolic process] which results in increased abundance of Creatinine], in Serum (PMID 30562684)
- resolvin D1 analog inhibits the reaction [[Paraquat affects glutathione metabolic process] which results in decreased abundance of Glutathione], in Kidney (PMID 30562684)
- resolvin D1 analog inhibits the reaction [Paraquat results in decreased glutathione peroxidase activity], in Kidney (PMID 30562684)
- resolvin D1 analog inhibits the reaction [Paraquat results in increased leukocyte migration], in Lung (PMID 30571954)
- resolvin D1 analog inhibits the reaction [[Paraquat affects lipid catabolic process] which results in increased abundance of Malondialdehyde], in Lung (PMID 30571954)
- resolvin D1 analog inhibits the reaction [[Paraquat affects lipid catabolic process] which results in increased abundance of Malondialdehyde], in Kidney (PMID 30562684)
- resolvin D1 analog inhibits the reaction [Paraquat results in increased macrophage migration], in Lung (PMID 30571954)
- resolvin D1 analog inhibits the reaction [Paraquat results in increased necrotic cell death], in Kidney, Epithelial Cells (PMID 30562684)
- resolvin D1 analog inhibits the reaction [Paraquat results in increased neutrophil migration], in Kidney (PMID 30562684)
- resolvin D1 inhibits the reaction [Paraquat affects protein oxidation], in Kidney (PMID 30562684)
- resolvin D1 analog inhibits the reaction [Paraquat results in decreased superoxide dismutase activity], in Kidney (PMID 30562684)
- 14-hydroxydocosahexaenoic acid inhibits the reaction [[[[Dietary Fats co-treated with Cholesterol, Dietary] results in increased susceptibility to Silver Compounds] which results in increased unsaturated fatty acid metabolic process] which results in decreased abundance of resolvin D1], in Lung (PMID 34601004)
- 17-hydroxy-4,7,10,13,15,19-docosahexaenoic acid inhibits the reaction [[[[Dietary Fats co-treated with Cholesterol, Dietary] results in increased susceptibility to Silver Compounds] which results in increased unsaturated fatty acid metabolic process] which results in decreased abundance of resolvin D1], in Lung (PMID 34601004)
- [[[Dietary Fats co-treated with Cholesterol, Dietary] results in increased susceptibility to Silver Compounds] which results in increased unsaturated fatty acid metabolic process] which results in decreased abundance of resolvin D1, in Lung (PMID 34601004)
- [[Silver Compounds results in increased susceptibility to [Dietary Fats co-treated with Cholesterol, Dietary]] which results in increased unsaturated fatty acid metabolic process] which results in decreased abundance of resolvin D1, in Lung (PMID 34601004)
